Pathway figure: Postprandial Regulation of Hepatic MicroRNAs Predicted to Target the Insulin Pathway in Rainbow Trout
Paper: Postprandial Regulation of Hepatic MicroRNAs Predicted to Target the Insulin Pathway in Rainbow Trout. Jan A. Mennigen, et al. PLoS One. 2012;7(6):e38604. PMC3368902, F1
Automatic matches of the figure's words to Homo sapiens gene names (unchecked): IRS1, IRS2, PTEN, MTOR
Automatic matches of the figure's words to Mus musculus gene names (unchecked): Irs1, Irs2, Pten, Mtor

Caption: Encircled + or – symbols indicate a stimulatory and inhibitory role on the insulin pathway in mammalian model systems. See text for explanations.
